One subsystem of OptFlux repository model iCY1106, a genome-scale metabolic model of an organism that the file does not name: 1 reaction and 1 gene.

- coenzyme a + 2-Methylacetoacetyl-CoA => acetyl coenzyme a + propionyl-coa in the mitochondrion. acetyl-CoA acyltransferase (EC 2.3.1.16), encoded by MA-189-293.

Subsystem: Metabolism of terpenoids and polyketides:Geraniol degradation